terpinolene synthase
EC 4.2.3.113
Class: Lyases > Carbon-oxygen lyases > Acting on phosphates
Systematic name: geranyl-diphosphate diphosphate-lyase (cyclizing, terpinolene-forming)
Also called: ag9; PmeTPS2; LaLIMS_RR

[Reaction]
* geranyl diphosphate = terpinolene + diphosphate

[Reactions in KEGG]
* Geranyl diphosphate <=> Terpinolene + Diphosphate (R02010)

[Substrates]
* geranyl diphosphate

[Products]
* terpinolene; diphosphate

[Comment]
* Requires Mg2+. Mn2+ is less effective and product ratio changes. Forms traces of other monoterpenoids.

[Orthologs]
* terpinolene synthase (AG9, K21930)

[History]
* EC 4.2.3.113 created 2012

[References]
* Croteau R and Satterwhite DM. Biosynthesis of monoterpenes. Stereochemical implications of acyclic and monocyclic olefin formation by (+)- and (-)-pinene cyclases from sage. J Biol Chem 264:15309-15 (1989) PMID:2768265
* Bohlmann J et al. cDNA cloning, characterization, and functional expression of four new monoterpene synthase members of the Tpsd gene family from grand fir (Abies grandis). Arch Biochem Biophys 368:232-43 (1999) PMID:10441373
* Faldt J et al. Traumatic resin defense in Norway spruce (Picea abies): methyl jasmonate-induced terpene synthase gene expression, and cDNA cloning and functional characterization of (+)-3-carene synthase. Plant Mol Biol 51:119-33 (2003) PMID:12602896
* Huber DP et al. Characterization of four terpene synthase cDNAs from methyl jasmonate-induced Douglas-fir, Pseudotsuga menziesii. Phytochemistry 66:1427-39 (2005) PMID:15921711
* Landmann C et al. Cloning and functional characterization of three terpene synthases from lavender (Lavandula angustifolia). Arch Biochem Biophys 465:417-29 (2007) PMID:17662687
